A compound

[Properties]
- Formula: C11H15N2O4P
- Exact mass: 270.0769
- Mol weight: 270.2216

[Reactions]
- S-Adenosyl-L-methionine + Norbaeocystin <=> S-Adenosyl-L-homocysteine + this compound (R11935, EC 2.1.1.345)
- S-Adenosyl-L-methionine + this compound <=> S-Adenosyl-L-homocysteine + Psilocybin (R11936, EC 2.1.1.345)

[Pathways]
- Indole alkaloid biosynthesis (map00901)
- Metabolic pathways (map01100)
- Biosynthesis of secondary metabolites (map01110)

[Modules]
- Psilocybin biosynthesis, tryptophan => psilocybin (M00962)

This compound is Baeocystin.
KEGG compound C21779
Also called: 4-Hydroxy-N-methyltryptamine 4-phosphate

[Cross-references]
- CAS: 21420-58-6
- PubChem: 354339122
- PDB-CCD: XPN[PDBj]
